Pathway figure: In-situ muconic acid extraction reveals sugar consumption bottleneck in a xylose-utilizing Saccharomyces cerevisiae strain
Paper: In-situ muconic acid extraction reveals sugar consumption bottleneck in a xylose-utilizing Saccharomyces cerevisiae strain. Thomas Nicolaï, et al. Microb Cell Fact. 2021;20:114. PMC8182918, F2
Possible Homo sapiens genes, matched automatically to the figure's text: PAEP, PREP, PTPN22, PDC, PNKD, ADA2, FLVCR1, PSMD14, PADI1, FMN1

Caption: Pathways used to produce muconic acid from glucose and xylose. Glucose and xylose are converted after uptake into phosphoenolpyruvate (PEP) and erythrose-4-phosphate (E4P) by the glycolytic and pentose-phosphate pathways. The two compounds are combined to enter the shikimate pathway and produce 3-dihydroshikimate (DHS), which is then converted using the bacterial heterologous pathway for muconic acid biosynthesis (MApw) into protocatechuic acid (PCA), catechol and muconic acid. The MApw consists of a DHS dehydratase from Podospora anserina (aroZPan), PCA decarboxylase (PCAD) from K. pneumoniae (aroY-Ciso) and catechol dioxygenase (CDO) from C. albicans (HQD2Ca). Feedback inhibition of aromatic amino acids acting on Aro3 and Aro4, has been relieved by deletion of Aro3 and site-specific mutagenesis of Aro4 (ARO4K229L). Overexpression of PAD1 stimulates production of prenylated flavine mononucleotide (prFMN), a co-factor of the protocatechuic acid decarboxylase (PCAD) enzyme encoded by aroY-Ciso. To further enhance muconic acid production, the synthesis of ethanol was abolished by deletion of the pyruvase decarboxylase (PDC) genes (pdcΔ). Muconic acid is exported from the cells by one or more unknown carriers
